D-glucose-1-phosphates (cpd36413) in ModelSEED biochemistry

formula C6H11O9P, charge -2; SMILES O=P([O-])([O-])OC1O[C@H](CO)[C@@H](O)[C@H](O)[C@H]1O; InChIKey HXXFSFRBOHSIMQ-GASJEMHNSA-L

Synonyms: 1-O-phosphonato-D-glucopyranose; D-glucopyranose 1-phosphate; D-glucopyranose 1-phosphate anion; D-glucopyranose 1-phosphate dianion

MetaCyc D-glucose-1-phosphates; ChEBI 57629

Consumed in:
- H2O + D-glucose-1-phosphates => Phosphate + D-Glucose (rxn40756)
- 2 D-glucose-1-phosphates <=> D-Glucose + D-glucose 1,6-bisphosphate (rxn49060)